supt5h (ZFIN:ZDB-GENE-001207-1)
GO-CAM causal activity model. Organism: Danio rerio.

Annotated activities:
- supt5h has DNA binding [direct assay: PMID 19742326]
- supt5h acts causally upstream of or within positive regulation of type II interferon-mediated signaling pathway [mutant phenotype: PMID 27520065]
- supt5h acts causally upstream of or within positive regulation of hematopoietic stem cell differentiation [mutant phenotype: PMID 27520065]
- supt5h acts causally upstream of or within regulation of transcription by RNA polymerase II [genetic interaction: PMID 19742326]
- supt5h acts causally upstream of or within negative regulation of fibroblast growth factor receptor signaling pathway [mutant phenotype: PMID 27520065]
- supt5h acts causally upstream of or within positive regulation of transcription elongation by RNA polymerase II [mutant phenotype: PMID 18978947]
- supt5h acts causally upstream of or within neuron migration [mutant phenotype: PMID 16193504]
- supt5h acts causally upstream of or within central nervous system neuron development [mutant phenotype: PMID 10191060]
- supt5h acts causally upstream of or within transcription elongation by RNA polymerase II [mutant phenotype: PMID 18978947]
- supt5h acts causally upstream of or within positive regulation of hematopoietic progenitor cell differentiation [mutant phenotype: PMID 27520065]
- supt5h acts causally upstream of or within negative regulation of transcription elongation by RNA polymerase II [mutant phenotype: PMID 18978947]
- supt5h acts causally upstream of or within hemopoiesis [mutant phenotype: PMID 21205096]
- supt5h acts causally upstream of or within positive regulation of receptor signaling pathway via JAK-STAT [mutant phenotype: PMID 27520065]
Other statements:
- supt5h (located in nucleus) [direct assay: PMID 18978947]